Enzyme: PDK4
Species: Mus musculus
Database: iPTMnet
Note: the organism is that of the substrates

Substrates (phosphorylation sites) (1):
- Pdha1 (pyruvate dehydrogenase E1 alpha 1): S293 (UniProt); S300 (UniProt); PMID 17208939, 17242355
